Text mining of the figure suggests these Homo sapiens genes: AHR, HMOX1, TNFAIP3, IL33, HMGB1

Caption: Role of aryl hydrocarbon receptor (AHR) signaling in maintaining skin homeostasis and modulating S. aureus colonization: In healthy skin, secreted factors and membrane vesicles derived from the skin microbiome activate AHR signaling in keratinocytes. This pathway induces the expression of antimicrobial peptides (AMPs), antioxidative genes such as HMOX1, and anti-inflammatory mediators that collectively prevent S. aureus-induced inflammation and colonization. AHR activation also promotes the expression of skin barrier genes, thereby reinforcing epidermal integrity. On the other hand, in inflamed skin, impaired AHR signaling diminishes these protective effects. Here, microbiome-derived factors can exacerbate inflammation by inducing damage-associated molecular pattens (DAMPs) which further compromise the skin barrier and favour S.aureus colonization
Paper: Commensal Staphylococci attenuate Staphylococcus aureus skin colonization and inflammation via AHR-dependent signaling. Jule Riebelmann, et al. Front Immunol. 2025 Dec 01;16(NA). PMC12703969, F0
Pathway figure: Aryl hydrocarbon receptor (AHR) signaling in maintaining skin homeostasis and modulating S
